Organisms with evidence: Saccharomyces cerevisiae, Arabidopsis thaliana, Escherichia coli str. K-12 substr. MG1655, Bacillus subtilis, Homo sapiens, Pseudomonas putida, Salmonella enterica subsp. enterica serovar Typhimurium, Ensifer meliloti
Source: MetaCyc

Reactions in order:
1. ATP + riboflavin => FMN + ADP + H+ (EC 2.7.1.26)
   enzyme: riboflavin kinase [Saccharomyces cerevisiae], encoded by FMN1 (YDR236C); located in mitochondrial inner membrane
   enzyme: riboflavin kinase [Arabidopsis thaliana], encoded by AT4G21470 (At4g21470)
   enzyme: riboflavin kinase [Escherichia coli], encoded by ribF (b0025); located in cytosol
   enzyme: riboflavin kinase [Bacillus subtilis], encoded by ribC (BSU16670)
   enzyme: riboflavin kinase [Homo sapiens], encoded by RFK (Q969G6)
2. FMN + NAD(P)H + 2 H+ => FMNH2 + NAD(P)+ (EC 1.5.1.39)
   enzyme: FMN reductase [NAD(P)H] [Pseudomonas putida], encoded by ndmD (H9N291); cofactors: a [2Fe-2S] iron-sulfur cluster, a Rieske [2Fe-2S] iron-sulfur cluster, FMN
   enzyme: FMN reductase [Escherichia coli], encoded by fre (b3844); inhibited by AMP (noncompetitive), AMP (competitive), lumichrome (competitive), NADP+ (competitive), lumichrome (noncompetitive), NADP+ (noncompetitive), FAD (competitive); located in cytosol
   enzyme: FMN reductase [NAD(P)H] [Salmonella enterica], encoded by fre (STM3979)
3. FMNH2 + oxygen => 5,6-dimethylbenzimidazole + D-erythrose 4-phosphate + dialurate (EC 1.13.11.79)
   enzyme: aerobic 5,6-dimethylbenzimidazole synthase [Sinorhizobium meliloti], encoded by bluB (R01841)

Genes (8): FMN1, AT4G21470, ribF, ribC, RFK, ndmD, fre, bluB

Pathway name: 5,6-dimethylbenzimidazole biosynthesis I (aerobic)

Identifier: PWY-5523
Synonyms: DMB biosynthesis I
Pathway class: 5,6-Dimethylbenzimidazole Biosynthesis
Expected taxonomic range: Bacteria
Key reactions: aerobic 5,6-dimethylbenzimidazole synthase
